14-Demethyllanosterol (cpd03038) in ModelSEED biochemistry

formula C29H48O, charge 0, mass 412.0; SMILES CC(C)=CCC[C@@H](C)[C@H]1CC[C@H]2C3=C(CC[C@]12C)[C@@]1(C)CC[C@H](O)C(C)(C)[C@@H]1CC3; InChIKey CHGIKSSZNBCNDW-QGBOJXOESA-N

Synonyms: (3beta,5alpha)-4,4-dimethylcholesta-8,24-dien-3-ol; 14-desmethyllanosterol; 17-(1,5-dimethylhex-4-enyl)-4,4,10,13-tetramethyl-2,3,4,5,6,7, 10,11,12,13,14,15,16,17-tetradecahydro-1H-cyclopenta[a] phenanthren-3-ol; 4,4-Dimethyl-5alpha-cholesta-8,24-dien-3beta-ol; 4,4-Dimethyl-8,24-cholestadienol; 4,4-dimethyl-5alpha-cholesta-8,24-dien-3-beta-ol; 4,4-dimethyl-5alpha-cholesta-8,24-dien-3beta-ol; 4,4-dimethyl-8,24-cholestadienol

KEGG C05108; MetaCyc 44-DIMETHYL-824-CHOLESTADIENOL; ChEBI 18364; BiGG 44mzym

Formed in:
- NADPH + O2 + Lanosterol => NADP + Formate + 2 H+ + 14-Demethyllanosterol (rxn02619, EC 1.14.13.70, 1.3.1.70)
- 4alpha-Methylcholesta-8-en-3beta-ol => 14-Demethyllanosterol (rxn03189)
- NADPH + 4,4-Dimethyl-5alpha-cholesta-8-en-3beta-ol => NADP + 3 H+ + 14-Demethyllanosterol (rxn07330)
Consumed in:
- NADP + 14-Demethyllanosterol <=> NADPH + H+ + 4,4-Dimethyl-5alpha-cholesta-8,14,24-trien-3beta-ol (rxn03911, EC 1.3.1.70)
- NADPH + CO2 + H+ + 14-Demethyllanosterol => H2O + NADP + 4alpha-Methylzymosterol-4-carboxylate (rxn07340, EC 1.14.13.72)
- NADPH + H+ + 14-Demethyllanosterol => NADP + 4,4-Dimethyl-5alpha-cholesta-8-en-3beta-ol (rxn11681, EC 1.3.1.72)
- 3 NADPH + 3 O2 + 2 H+ + 14-Demethyllanosterol => 4 H2O + 3 NADP + 4alpha-Methylzymosterol-4-carboxylate (rxn11683, EC 1.14.13.72)
- O2 + H+ + 14-Demethyllanosterol + NADH-P-OR-NOP <=> H2O + 4alpha-hydroxymethyl-4beta-methyl-5alpha-cholesta-8,24-dien-3beta-ol + NAD-P-OR-NOP (rxn26899, EC 1.14.13.72)
- NADPH + O2 + H+ + 14-Demethyllanosterol => H2O + NADP + 4alpha-hydroxymethyl-4beta-methyl-5alpha-cholesta-8,24-dien-3beta-ol (rxn26900, EC 1.14.13.72)
- 14-Demethyllanosterol <=> 4-methylzymosterol (rxn28839)
- NADH + O2 + 14-Demethyllanosterol => NAD + 4alpha-hydroxymethyl-4beta-methyl-5alpha-cholesta-8,24-dien-3beta-ol (rxn31034)
- NADPH + O2 + 14-Demethyllanosterol => NADP + 4alpha-hydroxymethyl-4beta-methyl-5alpha-cholesta-8,24-dien-3beta-ol (rxn31035)
- 2 NADPH + 3 O2 + 2 14-Demethyllanosterol => 2 H2O + 2 NADP + 4 H+ + 2 4alpha-Methylzymosterol-4-carboxylate (rxn31522)
- NADP + 14-Demethyllanosterol => NADPH + ADP + 4,4-Dimethyl-5alpha-cholesta-8,14,24-trien-3beta-ol (rxn31709, EC 1.3.1.70)
- NADH + O2 + H+ + 14-Demethyllanosterol => H2O + NAD + 4alpha-hydroxymethyl-4beta-methyl-5alpha-cholesta-8,24-dien-3beta-ol (rxn37505, EC 1.14.13.72)
- 3 O2 + 2 H+ + 14-Demethyllanosterol + 3 NADH-P-OR-NOP <=> 4 H2O + 4alpha-Methylzymosterol-4-carboxylate + 3 NAD-P-OR-NOP (rxn37757, EC 1.14.13.72)
- 3 NADH + 3 O2 + 2 H+ + 14-Demethyllanosterol => 4 H2O + 3 NAD + 4alpha-Methylzymosterol-4-carboxylate (rxn37758, EC 1.14.13.72)
- 3 O2 + 5 H+ + 14-Demethyllanosterol + 6 FERROCYTOCHROME-B5 <=> 4 H2O + 4alpha-Methylzymosterol-4-carboxylate + 6 FERRICYTOCHROME-B5 (rxn40582)
- O2 + 2 H+ + 14-Demethyllanosterol + 2 FERROCYTOCHROME-B5 <=> H2O + 4alpha-hydroxymethyl-4beta-methyl-5alpha-cholesta-8,24-dien-3beta-ol + 2 FERRICYTOCHROME-B5 (rxn47322)
- O2 + 2 H+ + 14-Demethyllanosterol + 2 Fe(II)-[cytochrome b5] <=> H2O + 4alpha-hydroxymethyl-4beta-methyl-5alpha-cholesta-8,24-dien-3beta-ol + 2 Fe(III)-[cytochrome b5] (rxn52396)
- 3 O2 + 5 H+ + 14-Demethyllanosterol + 6 Fe(II)-[cytochrome b5] <=> 4 H2O + 4alpha-Methylzymosterol-4-carboxylate + 6 Fe(III)-[cytochrome b5] (rxn53853)
- 3 NADH + 3 O2 + 2 H+ + 14-Demethyllanosterol => 4 H2O + 3 NAD + 4beta-carboxy-4alpha-methyl-5alpha-cholesta-8,24-dien-3beta-ol (rxn54791)
- NADH + O2 + H+ + 14-Demethyllanosterol => H2O + NAD + 4beta-hydroxymethyl-4alpha-methylzymosterol (rxn54792)